MNXR142937: Cellulose (n=6 repeating units) exchange

Reaction: Cellulose (n=6 repeating units) (MNXM147446) [side 1] = Cellulose (n=6 repeating units) (MNXM147446) [side 2]
Mass and charge balanced. Transport between compartments.
Compounds:
- Cellulose (n=6 repeating units) (MNXM147446; biggM:cell6)

The same reaction in each source database:
- BiGG EX_cell6_e (Cellulose (n=6 repeating units) exchange): Cellulose (n=6 repeating units) [model boundary] = Cellulose (n=6 repeating units) [extracellular]
